a trans-delta2-cis-delta13-C32:2-[acp] (cpd28609) in ModelSEED biochemistry

formula C46H84N3O9PR2S, charge 0; SMILES *[NH2+][C@@H](COP(=O)([O-])OCC(C)(C)[C@@H](O)C(=O)NCCC(=O)NCCSC(=O)/C=C/CCCCCCCCC/C=C\CCCCCCCCCCCCCCCCCC)C(*)=O

Synonyms: trans-D2-cis-D13-lacceroyl-ACPs

MetaCyc trans-D2-cis-D13-lacceroyl-ACPs

Formed in:
- a cis-delta13-3-hydroxyC32:1-[acp] <=> H2O + a trans-delta2-cis-delta13-C32:2-[acp] (rxn26605)
Consumed in:
- NADH + H+ + a trans-delta2-cis-delta13-C32:2-[acp] <=> NAD + a cis-delta13-C32:1-[acp] (rxn26617, EC 1.3.1.10)